CARD10
Organism: Homo sapiens
Identifier: Q9BWT7
Protein name: Caspase recruitment domain-containing protein 10

Regulation collected from pathway and interaction resources:
- TBKBP1 (TANK-binding kinase 1-binding protein 1) activates CARD10 [SIGNOR; PMID 31792381]
- Signalling regulators without a cited paper, each activates CARD10: PRKCB, PRKCQ [KEGG]
- AR (Androgen receptor) regulates transcription of CARD10 [HTRIdb; PMID 20610535]
- hsa-miR-146;hsa-miR-146a targets the mRNA of CARD10 [miRTarBase; PMID 22992343, 24985472]
- hsa-miR-24-3p targets the mRNA of CARD10 [miRTarBase; PMID 26252200]
- Binding partners, no direction known: BCL10 [HPRD, InnateDB, Lit-BM-17; PMID 11259443, 11387339]; IKBKG [HPRD, InnateDB, Lit-BM-17; PMID 15184390]

Intercellular roles and location: intracellular